hsaD (4,5:9,10-diseco-3-hydroxy-5,9,17-trioxoandrosta-1(10),2-diene-4-oate hydrolase, P9WNH5), Mycobacterium tuberculosis H37Rv

Lipid metabolism enzyme curated in SwissLipids (SLP:000001006). Curated reactions: 1.

- H2O + (1E,2Z)-3-hydroxy-5,9,17-trioxo-4,5:9,10-disecoandrosta-1(10),2-dien-4-oate => (2Z,4Z)-2-hydroxyhexa-2,4-dienoate + 3-[(3aS,4S,7aS)-7a-methyl-1,5-dioxo-octahydro-1H-inden-4-yl]propanoate + H+ [RHEA:32036]